Organism: Solibacter usitatus (strain Ellin6076)

Sub-pathway: UDP from UMP (UMPK route)
Step 1 of 1: Uridylate kinase, gene pyrH (Acid_0904), UniProt Q02AL3, EC 2.7.4.22
  UMP + ATP = UDP + ADP [RHEA:24400]
  Regulation: Inhibited by UTP.
  Location: Cytoplasm
  Evidence for the pathway: by sequence model

Pathway: CTP biosynthesis via de novo pathway (pyrimidine metabolism) in Solibacter usitatus (strain Ellin6076).
